Text mining of the figure suggests these Homo sapiens genes: PIK3CD, PIK3R4, PIK3CB, PIK3R5, AKT3, PIK3CG, PIK3CA, PDGFRB, FLT4, AKT1, KIT, FLT1, PIK3R6, PDGFRA, PIK3R3, AKT2, KDR

Caption: Temozolomide increases cellular damage, necessitating the upregulation of the PI3K/AKT pathway. Pazopanib prevents the upregulation of this signaling, thereby preventing the tumor cell from overcoming the induced damage. Abbreviations: c-KIT = stem cell factor receptor; FGF = fibroblast growth factor; HIF1-α; hypoxia-inducible factor 1-α; PDGF = platelet-derived growth factor; VEGF = vascular endothelial growth factor.
Paper: Temozolomide post pazopanib treatment failure in patients with advanced sarcoma: A case series. Manojkumar Bupathi, et al. PLoS One. 2017;12(11):e0188116. PMC5687737, Fig 1
Pathway figure: Temozolomide post pazopanib treatment failure in patients with advanced sarcoma: A case series
